Organism: Staphylococcus haemolyticus JCSC1435
EC: 2.7.8.-
Specific function: Catalyzes the polymerization of lipoteichoic acid (LTA) polyglycerol phosphate, a reaction that presumably uses phosphatidylglycerol (PG) as substrate. Is required for staphylococcal growth and cell division process (By similarity).
Domains: Sulfatase (PF00884)

Associated metabolites
Lipoteichoic acid

Pathways
Glycerolipid metabolism (map00561); lipoteichoic acid biosynthesis

Gene Ontology
Biological process: lipoteichoic acid biosynthetic process; cell wall organization
Cellular component: integral to membrane; plasma membrane; extracellular region
Molecular function: transferase activity; metal ion binding; sulfuric ester hydrolase activity

References
PMID 16237012

Protein: Lipoteichoic acid synthase (gene LTAS, UniProt Q4L4D7, HMDBP13871)